Equation: (5R)-5-O-(beta-D-galactosyl)-5-hydroxy-L-lysyl-[collagen] + UDP-alpha-D-glucose = (5R)-5-O-[alpha-D-glucosyl-(1->2)-beta-D-galactosyl]-5-hydroxy-L-lysyl-[collagen] + UDP + H(+)
Left side:
- (5R)-5-O-(beta-D-galactosyl)-5-hydroxy-L-lysyl-[collagen]: GENERIC:12753; reactive part (5R)-5-O-(beta-D-galactosyl)-5-hydroxy-L-lysine residue (CHEBI:133443)
- UDP-alpha-D-glucose [UDP-α-D-glucose(2−)]: CHEBI:58885; formula C15H22N2O17P2, charge -2; SMILES O=c1ccn([C@@H]2O[C@H](COP(=O)([O-])OP(=O)([O-])O[C@H]3O[C@H](CO)[C@@H](O)[C@H](O)[C@H]3O)[C@@H](O)[C@H]2O)c(=O)[nH]1
Right side:
- (5R)-5-O-[alpha-D-glucosyl-(1->2)-beta-D-galactosyl]-5-hydroxy-L-lysyl-[collagen]: GENERIC:12754; reactive part (5R)-5-O-[alpha-D-glucosyl-(1->2)-beta-D-galactosyl]-5-hydroxy-L-lysine residue (CHEBI:133452)
- UDP [UDP(3−)]: CHEBI:58223; formula C9H11N2O12P2, charge -3; SMILES O=c1ccn([C@@H]2O[C@H](COP(=O)([O-])OP(=O)([O-])[O-])[C@@H](O)[C@H]2O)c(=O)[nH]1
- H(+) [hydron]: CHEBI:15378; formula H, charge 1; SMILES [H+]
Reaction SMILES (left to right): *N[C@@H](CC[C@H](C[NH3+])O[C@@H]1O[C@H](CO)[C@H](O)[C@H](O)[C@H]1O)C(*)=O.O=C1C=CN([C@@H]2O[C@H](COP(=O)([O-])OP(=O)([O-])O[C@H]3O[C@H](CO)[C@@H](O)[C@H](O)[C@H]3O)[C@@H](O)[C@H]2O)C(=O)N1>>*N[C@@H](CC[C@H](C[NH3+])O[C@@H]1O[C@H](CO)[C@H](O)[C@H](O)[C@H]1O[C@H]1O[C@H](CO)[C@@H](O)[C@H](O)[C@H]1O)C(*)=O.O=C1C=CN([C@@H]2O[C@H](COP(=O)([O-])OP(=O)([O-])[O-])[C@@H](O)[C@H]2O)C(=O)N1.[H+]
Status: approved, chemically balanced.

Enzymes curated in Swiss-Prot (5 proteins, 5 organisms):
- Caenorhabditis elegans: let-268 (Q20679; experimental; PMID:11896059)
- Homo sapiens (Human): PLOD3 (O60568; experimental; PMID:10934207, PMID:11896059, PMID:11956192, PMID:12475640, PMID:18298658, PMID:18834968, PMID:30089812)
- Mus musculus (Mouse): Plod3 (Q9R0E1; experimental; PMID:16447251, PMID:16467571, PMID:21220425)
- Pongo abelii (Sumatran orangutan) (Pongo pygmaeus abelii): PLOD3 (Q5R6K5; by similarity)
- Rattus norvegicus (Rat): Plod3 (Q5U367; by similarity)

Literature: PMID:21220425, PMID:4968368, PMID:5637038, PMID:4288358

Enzyme classification: EC 2.4.1.66, procollagen glucosyltransferase
Gene Ontology function: GO:0033823 procollagen glucosyltransferase activity
Cross-references: MetaCyc PROCOLLAGEN-GLUCOSYLTRANSFERASE-RXN; KEGG R04491
Rhea entry RHEA:12576.
